# Tyrosine-protein phosphatase non-receptor type 1 (gene PTPN1, UniProt P18031, HMDBP08931, locus 20q13.1-q13.2); also called PTP-1B, Protein-tyrosine phosphatase 1B

Organism: Homo sapiens
Type: enzyme
EC: 3.1.3.48
Location: Peripheral membrane protein; Endoplasmic reticulum membrane; Cytoplasmic side
General function: Involved in phosphatase activity
Specific function: Tyrosine-protein phosphatase which acts as a regulator of endoplasmic reticulum unfolded protein response. Mediates dephosphorylation of EIF2AK3/PERK; inactivating the protein kinase activity of EIF2AK3/PERK. May play an important role in CKII- and p60c-src-induced signal transduction cascades. May regulate the EFNA5-EPHA3 signaling pathway which modulates cell reorganization and cell-cell repulsion.
Domains: Y_phosphatase (PF00102)

## Reactions
Protein tyrosine phosphate + Water = protein tyrosine + Phosphate (experimental data)

## Associated metabolites
Phosphate; Tiludronate (PMID 9145236); Water

## Pathways
Adherens junction (map04520); Insulin signaling pathway (map04910)

## Gene Ontology
Biological process: platelet activation; actin cytoskeleton reorganization; endoplasmic reticulum unfolded protein response; negative regulation of insulin receptor signaling pathway; insulin receptor signaling pathway; interferon-gamma-mediated signaling pathway; regulation of type I interferon-mediated signaling pathway; type I interferon-mediated signaling pathway; JAK-STAT cascade involved in growth hormone signaling pathway; regulation of interferon-gamma-mediated signaling pathway; regulation of endocytosis
Cellular component: early endosome; cytoplasmic vesicle; endoplasmic reticulum; cytosol; endoplasmic reticulum membrane
Function: phosphoric ester hydrolase activity; phosphatase activity; hydrolase activity; catalytic activity; phosphoprotein phosphatase activity; protein tyrosine phosphatase activity; hydrolase activity, acting on ester bonds
Molecular function: protein tyrosine phosphatase activity; zinc ion binding
Process: cellular metabolic process; phosphorus metabolic process; phosphate metabolic process; dephosphorylation; protein amino acid dephosphorylation; metabolic process

## References
PMID 15489334, PMID 15592455, PMID 18691976, PMID 17081983, PMID 11780052, PMID 2157211, PMID 2164224, PMID 2546149, PMID 8491187, PMID 1739967, PMID 11579209, PMID 8128219, PMID 9391040, PMID 9553104, PMID 9922143, PMID 12802338, PMID 12802339, PMID 15919835